Glycogen biosynthesis in Thermobifida fusca (strain YX)

Class: Glycan biosynthesis

Member: 1,4-alpha-glucan branching enzyme GlgB, gene glgB (Tfu_0582), UniProt Q47SE7, EC 2.4.1.18
  Transfers a segment of a (1->4)-alpha-D-glucan chain to a primary hydroxy group in a similar glucan chain.
  Function: Catalyzes the formation of the alpha-1,6-glucosidic linkages in glycogen by scission of a 1,4-alpha-linked oligosaccharide from growing alpha-1,4-glucan chains and the subsequent attachment of the oligosaccharide to the alpha-1,6 position.
  Evidence for the pathway: by sequence model
